galactitol
Type: small molecule
Organism: Homo sapiens
Identifier: CHEBI:16813

Curated causal relations that act on it:
- AKR1B1 (Aldo-keto reductase family 1 member B1) up-regulates the quantity of galactitol (small molecule) by chemical modification.
  Evidence (PMID 7851421; Homo sapiens): Based on studies in mouse, ADKR1B1 catalyzes the conversion of alpha-D-galactose (a-Gal) to galactitol
- alpha-D-galactose (small molecule) up-regulates the activity of galactitol (small molecule) as its precursor.
  Evidence (PMID 7851421; Homo sapiens): Based on studies in mouse, ADKR1B1 catalyzes the conversion of alpha-D-galactose (a-Gal) to galactitol